MNXR117608: (+)-alpha-santalene monooxygenase

Reaction: H(+) (MNXM1) + O2 (MNXM735438) + (+)-alpha-santalene (MNXM735743) + NADPH (MNXM738702) = NADP(+) (MNXM5) + alpha-Santal-10-en-12-ol (MNXM728111) + H2O (WATER)
Mass and charge balanced.
EC numbers: 1.14.13; 1.14.13.-

The same reaction in each source database:
- MetaCyc RXN-12525 ((+)-alpha-santalene monooxygenase): (+)-alpha-santalene + dioxygen + NADPH + H+ => (+)-alpha-santalol + H2O + NADP+
- ModelSEED rxn22970 ((+)-alpha-santalene monooxygenase; RXN-12525.c): NADPH + O2 + H+ + (+)-alpha-Santalene = H2O + NADP + alpha-Santalol
